Pyrroline-5-carboxylate reductase (PRO3, YER023W, UniProt P32263); also called P5C reductase, P5CR

Organism: Saccharomyces cerevisiae S288C
EC: 1.5.1.2
General function: Involved in oxidoreductase activity
Specific function: L-proline + NAD(P)(+) = 1-pyrroline-5- carboxylate + NAD(P)H

Reactions:
1-Pyrroline-5-carboxylic acid + hydron + NADPH => NADP + L-Proline
NADH + hydron + 1-pyrroline-3-hydroxy-5-carboxylic acid => NAD + trans-4-hydroxy-L-proline
NADPH + hydron + 1-pyrroline-3-hydroxy-5-carboxylic acid => NADP + trans-4-hydroxy-L-proline
1-Pyrroline-5-carboxylic acid + NADPH + hydron => NADP + L-Proline

Pathways:
Proline Metabolism (PW002365); Arginine and proline metabolism (ec00330)

Metabolites:
NAD; NADH; 1-Pyrroline-5-carboxylic acid; L-Proline; NAD(+); 1-Pyrroline-5-carboxylate; NADPH; NADP; 1-pyrroline-3-hydroxy-5-carboxylic acid; trans-4-hydroxy-L-proline; hydron

Gene Ontology:
Function: oxidoreductase activity; oxidoreductase activity, acting on the CH-NH group of donors; oxidoreductase activity, acting on the CH-NH group of donors, NAD or NADP as acceptor; pyrroline-5-carboxylate reductase activity; catalytic activity
Process: glutamine family amino acid metabolic process; oxidation reduction; proline metabolic process; proline biosynthetic process; metabolic process; cellular metabolic process; cellular amino acid and derivative metabolic process; cellular amino acid metabolic process

References:
PMID 1592829, PMID 1352771, PMID 1508147, PMID 9169868, PMID 14562106, PMID 18407956